MNXR110651: R06926

Reaction: NADH + H(+) + 2-methylnaphthalene + O2 = (2-naphthyl)methanol + NAD(+) + H2O
Mass and charge balanced.
EC numbers: 1.14.13.-

The same reaction in each source database:
- KEGG R06926: 2-Methylnaphthalene + Oxygen + NADH + H+ <=> (2-Naphthyl)methanol + NAD+ + H2O
- ModelSEED rxn04735 (R06926): NADH + O2 + H+ + 2-Methylnaphthalene = H2O + NAD + (2-Naphthyl)methanol
- ModelSEED rxn32631 (rxn918_v): NADH + O2 + H+ + 2-Methylnaphthalene = H2O + NAD + (2-Naphthyl)methanol
